A biotransformation pathway from the EAWAG-SOIL package
AE C656948 is hydrolytically stable under acidic, neutral and alkaline conditions. No major degradation products were detected at pH 4, pH 7 and pH 9. One unidentified minor degradation product was detected with a maximum of 1.6 and 1.2 % of applied amount at pH 7 and pH 9, respectively. Another degradation product was detected at pH 9 with a maximum of 0.5 % of applied amount. No half-life could be calculated as the test compound was stable to hydrolysis at all pH conditions. The primary metabolic pathway of AE C656948 in soil is hydroxylation in the 7-position of the molecule to form the hydroxylated metabolite, AE C656948-7-hydroxy. AE C656948-7-hydroxy has been identified in all soils tested with a maximum of 3.3 % (pyridyl label) to 4.2 % AR (phenyl label). AE C656948-7-hydroxy in turn is cleaved to form the metabolite pyridyl-carboxylic acid (max. 0.7 % AR) containing the pyridine ring and benzamide (max. 1.1 % AR) containing the phenyl ring. While the pyridyl-carboxylic acid (PCA) was metabolised to methyl-sulfoxide (max. 1.0 % AR), no metabolites other than benzamide have been detected from the phenyl ring. Microbial breakdown of this ring leads to the formation of carbon dioxide. No major transformation products were detected in any of the soils under aerobic conditions. The following minor products were identified: AE C656948-7-hydroxy (max. 4.2 % AR); AE C656948- pyridyl-carboxylic acid (max. 0.7 % AR); AE C656948-methyl-sulfoxide (max. 1.0 % AR) and AE C656948-benzamide (1.1 % AR).

Pathway: Fluopyram (enviPath, EAWAG-SOIL).